Reaction: acetyl-CoA (MNXM1104266) + (R)-carnitine (MNXM1105737) = O-acetyl-(R)-carnitine (MNXM726103) + CoA (MNXM727276)
Mass and charge balanced.
Compounds:
- acetyl-CoA (MNXM1104266; chebi:57288), C23H34N7O17P3S, charge -4, SMILES CC(=O)SCCNC(=O)CCNC(=O)[C@H](O)C(C)(C)COP(=O)([O-])OP(=O)([O-])OC[C@H]1O[C@@H](N2C=NC3=C2N=CN=C3N)[C@H](O)[C@@H]1OP(=O)([O-])[O-]
- (R)-carnitine (MNXM1105737; chebi:16347), C7H15NO3, charge 0, SMILES C[N+](C)(C)C[C@H](O)CC(=O)[O-]
- O-acetyl-(R)-carnitine (MNXM726103; chebi:57589), C9H17NO4, charge 0, SMILES CC(=O)O[C@H](CC(=O)[O-])C[N+](C)(C)C
- CoA (MNXM727276; chebi:57287), C21H32N7O16P3S, charge -4, SMILES CC(C)(COP(=O)([O-])OP(=O)([O-])OC[C@H]1O[C@@H](N2C=NC3=C2N=CN=C3N)[C@H](O)[C@@H]1OP(=O)([O-])[O-])[C@@H](O)C(=O)NCCC(=O)NCCS

The same reaction in each source database:
- BiGG: Coenzyme A + O Acetylcarnitine C9H17NO4 = Acetyl-CoA + L-Carnitine
- BiGG: O Acetylcarnitine C9H17NO4 + Coenzyme A = Acetyl-CoA + L-Carnitine
- BiGG: Acetyl-CoA + L-Carnitine = O Acetylcarnitine C9H17NO4 + Coenzyme A
- MetaCyc: acetyl-CoA + L-carnitine <=> O-acetyl-L-carnitine + coenzyme A
- Rhea: (R)-carnitine + acetyl-CoA = O-acetyl-(R)-carnitine + CoA
- SABIO-RK: Acetyl-CoA + L-Carnitine = Coenzyme A + O-Acetyl-L-carnitine
- ModelSEED: Acetyl-CoA + Carnitine = CoA + O-Acetylcarnitine

Names: Carnitine O-acetyltransferase, endolasmic reticulum; Carnitine O aceyltransferase mitochondrial; Carnitine O acetyltransferase reverse direction peroxisomal; Carnitine O acetyltransferase; Acetyl-CoA:carnitine O-acetyltransferase; CATC; Carnitine O-acetyltransferase; Putative carnitine O-acetyltransferase; R02396; acetyl-CoA-carnitine O-acetyltransferase; acetyl-CoA:carnitine O-acetyltransferase; acetylcarnitine transferase; carnitine O-acetyltransferase; carnitine O-acetyltransferase, rev erse direction; carnitine O-acetyltransferase, reverse direction; carnitine O-aceyltransferase, forward reaction; carnitine acetyl coenzyme A transferase; carnitine acetylase; carnitine acetyltransferase; carnitine-acetyl-CoA transferase; CARNITINE-O-ACETYLTRANSFERASE-RXN.m; CARNITINE-O-ACETYLTRANSFERASE-RXN.x
EC numbers: 2.3.1.7 (carnitine O-acetyltransferase)
Source identifiers: BiGG CSNATer, BiGG CSNATirm, BiGG CSNATm, BiGG CSNATp, BiGG CSNATr, MetaCyc CARNITINE-O-ACETYLTRANSFERASE-RXN, Rhea 21136, SABIO-RK 10182, ModelSEED rxn01726, ModelSEED rxn15327, ModelSEED rxn19259, ModelSEED rxn19260
MetaNetX MNXR190198
